A KEGG ortholog group

[Pathways]
* Shigellosis (map05131)

[Networks]
* Shigella (nt06182)
* Shigella IcsB to ITGA/B-RhoGEF-RhoA signaling pathway (N01075)
* Shigella IcsB to ITGA/B-FAK-CDC42 signaling pathway (N01076)
* Shigella IcsB to ITGA/B-FAK-RAC signaling pathway (N01077)

This ortholog is virulence protein IcsB.
KEGG ortholog K13790
Symbol: icsB, bopA

[References]
* Ogawa M et al. Escape of intracellular Shigella from autophagy. Science 307:727-31 (2005) doi:10.1126/science.1106036
* Ogawa M and Sasakawa C. Intracellular survival of Shigella. Cell Microbiol 8:177-84 (2006) doi:10.1111/j.1462-5822.2005.00652.x
